Pathway: putrescine biosynthesis via agmatine pathway
Organism: Shigella sonnei (strain Ss046)

Class: Amine and polyamine biosynthesis

Sub-pathway: putrescine from agmatine
Step 1 of 1: Agmatinase, gene speB (SSON_3091), UniProt Q3YXT4, EC 3.5.3.11
  agmatine + H2O = urea + putrescine [RHEA:13929]
  Cofactors: Mn(2+)
  Evidence for the pathway: by sequence model
